Text mining of the figure suggests these Homo sapiens genes: SMO, PTCH2, GLI2, SUFU

Caption: Schematic overview of canonical Hedgehog signaling in Basal Cell Carcinoma. Hh signaling pathway: quiescent: in the absence of an Hh ligand, PTCH inhibits SMO, thus, indirectly permitting SUFU to bind to, and thereby inactivate GLI transcription factors. Activated: binding of an Hh ligand to PTCH relieves PTCH-mediated inhibition of SMO, thereby inhibiting SUFU binding to GLI transcription factors, enabling the latter to enter the nucleus and activate Hh target genes. Inhibited: binding of a SMO inhibitor (vismodegib; sonidegib) relieves SMO-mediated inhibition of SUFU binding to GLI transcription factors, which are thereby inactivated. Abbreviations: PTCH, Patched receptor; Hh, Hedgehog; SMO, Smoothened; GLI, Glioma-associated oncogene homologue; SUFU, Suppressor of fused; EMT, Epithelial-mesenchymal transition.
Paper: A Vismodegib Experience in Elderly Patients with Basal Cell Carcinoma: Case Reports and Review of the Literature. Anna Passarelli, et al. Int J Mol Sci. 2020 Nov;21(22):8596. PMC7696523, F1
Pathway figure: Canonical Hedgehog signaling in Basal Cell Carcinoma
